Cytochrome P450 2A (UniProt P22779, BMDBP00057)

Organism: Bos taurus
Type: enzyme
EC: 1.14.14.1
General function: Involved in aromatase activity
Specific function: Cytochromes P450 are a group of heme-thiolate monooxygenases. In liver microsomes, this enzyme is involved in an NADPH-dependent electron transport pathway. It oxidizes a variety of structurally unrelated compounds, including steroids, fatty acids, and xenobiotics.

Associated metabolites:
Iron; Heme